Pathway figure: Injury-induced signaling in Trichoderma atroviride
Paper: Extracellular ATP activates MAPK and ROS signaling during injury response in the fungus Trichoderma atroviride. Elizabeth Medina-Castellanos, et al. Front Plant Sci. 2014;5:659. PMC4240048, F6
Possible Homo sapiens genes, matched automatically to the figure's text: SOD3, CAMK4, CAMK2D, CAMK2B, CAMK1G, CAMK1D, CAMK1, CAMK2A, RHOG, RAC1, RAC2, CAMK2G, SOD1, SOD2, NMUR1, RAC3, STK24, CDC42, NOX1

Caption: Model for injury-induced signaling in Trichoderma atroviride. Broken hyphae release ATP as a signal molecule. ATP is perceived by a putative G protein-coupled receptor (GPCR) activating the Tmk1 and Tmk3 MAPK pathways (highlighted by red arrows). Activation of the GPCR turns on the Cdc42 GTPase in coordination with an increase of Nox1-dependent reactive oxygen species (ROS) production. Cdc42 may in turn activate the Ste20 MAPK pathway, leading to Tmk1 phosphorylation. In a parallel pathway increases in intracellular calcium and CamK kinases, regulate targets required for the damage response. Calcium influx may also lead to changes in membrane potential (Vm) and/or directly activate the Rac GTPase component of the NADPH oxidase (Nox1/NoxR) complex, generating . A superoxide dismutase (Sod) converts into H2O2 that can diffuse into the cell, activating the Ste11 MAPK pathway, leading to Tmk3 phosphorylation. Phosphorylation of Tmk1 and/or Tmk3 results in the activation of the developmental program that results in the formation conidia.
